Ortholog: lactoperoxidase
KEGG ortholog K12550
Symbol: LPO
EC: 1.11.1.7

## Pathways
Salivary secretion (map04970)
Chemical carcinogenesis - reactive oxygen species (map05208)

## Functional classification
Enzymes > 1. Oxidoreductases > 1.11  Acting on a peroxide as acceptor > 1.11.1  Peroxidases > 1.11.1.7  peroxidase

## Genes in model organisms
Homo sapiens (human): LPO
Mus musculus (house mouse): Lpo
Rattus norvegicus (rat): Lpo

## Cross-references
GO: 0004601

## References
Ihalin R et al. Origin, structure, and biological activities of peroxidases in human saliva. Arch Biochem Biophys 445:261-8 (2006) doi:10.1016/j.abb.2005.07.004
Kiser C et al. Cloning and sequence analysis of the human salivary peroxidase-encoding cDNA. Gene 173:261-4 (1996) PMID:8964511
